D-arabinitol 2-dehydrogenase
Rhea reaction RHEA:17389

Enzyme classification: EC 1.1.1.250, D-arabinitol 2-dehydrogenase
Equation: D-arabinitol + NAD(+) = D-ribulose + NADH + H(+)
Left side:
- D-arabinitol: CHEBI:18333; formula C5H12O5, charge 0; SMILES OC[C@@H](O)C(O)[C@H](O)CO
- NAD(+) [NAD(1−)]: CHEBI:57540; formula C21H26N7O14P2, charge -1; SMILES NC(=O)c1ccc[n+]([C@@H]2O[C@H](COP(=O)([O-])OP(=O)([O-])OC[C@H]3O[C@@H](n4cnc5c(N)ncnc54)[C@H](O)[C@@H]3O)[C@@H](O)[C@H]2O)c1
Right side:
- D-ribulose: CHEBI:17173; formula C5H10O5, charge 0; SMILES O=C(CO)[C@H](O)[C@H](O)CO
- NADH [NADH(2−)]: CHEBI:57945; formula C21H27N7O14P2, charge -2; SMILES NC(=O)C1=CN([C@@H]2O[C@H](COP(=O)([O-])OP(=O)([O-])OC[C@H]3O[C@@H](n4cnc5c(N)ncnc54)[C@H](O)[C@@H]3O)[C@@H](O)[C@H]2O)C=CC1
- H(+) [hydron]: CHEBI:15378; formula H, charge 1; SMILES [H+]
Reaction SMILES (left to right): OC[C@@H](O)C(O)[C@H](O)CO.NC(=O)C1=CC=C[N+]([C@@H]2O[C@H](COP(=O)([O-])OP(=O)([O-])OC[C@H]3O[C@@H](N4C=NC5=C4N=CN=C5N)[C@H](O)[C@@H]3O)[C@@H](O)[C@H]2O)=C1>>O=C(CO)[C@H](O)[C@H](O)CO.NC(=O)C1=CN([C@@H]2O[C@H](COP(=O)([O-])OP(=O)([O-])OC[C@H]3O[C@@H](N4C=NC5=C4N=CN=C5N)[C@H](O)[C@@H]3O)[C@@H](O)[C@H]2O)C=CC1.[H+]
Status: approved, chemically balanced.
Gene Ontology function: GO:0047038 D-arabinitol 2-dehydrogenase activity
Cross-references: MetaCyc 1.1.1.250-RXN; KEGG R07134

Enzymes curated in Swiss-Prot (4 proteins, 4 organisms):
- Ambrosiozyma monospora (Yeast) (Endomycopsis monosporus): ALX1, NADH-dependent L-xylulose reductase (Q70FD1; physiological direction left-to-right and right-to-left; experimental; PMID:14736891)
- Candida tropicalis (Yeast): ARD, D-arabinitol 2-dehydrogenase [ribulose-forming] (P50166; physiological direction left-to-right; experimental; PMID:7698655, PMID:8250887)
- Candida albicans (strain WO-1) (Yeast): ARD1, D-arabinitol 2-dehydrogenase [ribulose-forming] (P43066)
- Scheffersomyces stipitis (strain ATCC 58785 / CBS 6054 / NBRC 10063 / NRRL Y-11545) (Yeast) (Pichia stipitis): ARDH, D-arabinitol 2-dehydrogenase [ribulose-forming] (P50167)

Literature: PMID:8250887, PMID:14736891, PMID:8407803
